EC 1.1.1.188: prostaglandin-F synthase (BRENDA) (part 3 of 5)
Reaction: (5Z,13E)-(15S)-9alpha,11alpha,15-trihydroxyprosta-5,13-dienoate + NADP+ = (5Z,13E)-(15S)-9alpha,15-dihydroxy-11-oxoprosta-5,13-dienoate + NADPH + H+
Inhibitors (-) in Bos taurus: interferon tau (recombinant ovine interferon tau down-regulates mRNA gene expression of the prostaglandin F synthase at a concentration of 0.000001 mg/ml) [Asselin 2000]; interferon tau (recombinant bovine interferon tau down-regulates mRNA gene expression of the prostaglandin F synthase after stimulation with oxytocin) [Xiao 1999]; 4-nitrobenzaldehyde (competitive inhibition of PGD2 but not of PGH2 reduction) [Chen 1992]; 9,10-phenanthrenequinone (competitive inhibition of PGD2 but not of PGH2 reduction; competitive inhibitor of the reduction of prostaglandin D2, not of prostaglandin H2) [Chen 1992]; Ag+ (IC50 = 0.005 mM) [Chen 1992]; AgNO3 (at 0.05 mM 87-100% inhibition, depending on the substrate) [Chen 1992]; Cd2+ (IC50 = 0.95 mM) [Chen 1992]; CdSO4 (at 5 mM 91-100% inhibition, depending on the substrate) [Chen 1992]; Cu2+ (IC50 = 0.4 mM) [Chen 1992]; CuSO4 (at 5 mM 93-96% inhibition, depending on the substrate; the liver-type isozyme is 2fold less sensitive than the lung-type isozyme) [Chen 1992]; HgCl2 (at 1 mM 94-100% inhibition, depending on the substrate; IC50 = 0.3 mM, the liver-type isozyme is 2fold less sensitive than the lung-type isozyme) [Chen 1992]; NaF [Chen 1992]; Zn2+ (IC50 = 1.4 mM) [Chen 1992]; ZnSO4 (at 5 mM 71-100% inhibition, depending on the substrate) [Chen 1992]; 9,10-phenanthrenequinone [Lacroix Pepin 2013]; methylglyoxal [Lacroix Pepin 2013]
Ki in Bos taurus: 0.0009 mM for 9,10-phenanthrenequinone (37°C, liver-type isozyme, versus prostaglandin D2) [Chen 1992]; 0.005 mM for AgNO3 (prostaglandin D2 11-ketoreductase activity) [Chen 1992]; 0.023 mM for 4-nitrobenzaldehyde (37°C, liver-type isozyme, versus prostaglandin D2) [Chen 1992]; 0.3 mM for HgCl2 (prostaglandin D2 11-ketoreductase activity) [Chen 1992]; 0.4 mM for CuSO4 (prostaglandin D2 11-ketoreductase activity) [Chen 1992]; 0.95 mM for CdSO4 (prostaglandin D2 11-ketoreductase activity) [Chen 1992]; 1.4 mM for ZnSO4 (prostaglandin D2 11-ketoreductase activity) [Chen 1992]
IC50 in Bos taurus: 0.005 mM for Ag+ (IC50 = 0.005 mM) [Chen 1992]; 0.3 mM for HgCl2 (IC50 = 0.3 mM, the liver-type isozyme is 2fold less sensitive than the lung-type isozyme) [Chen 1992]; 0.4 mM for Cu2+ (IC50 = 0.4 mM) [Chen 1992]; 0.95 mM for Cd2+ (IC50 = 0.95 mM) [Chen 1992]; 1.4 mM for Zn2+ (IC50 = 1.4 mM) [Chen 1992]
KM in Bos taurus: 0.02 mM for retinal [Endo 2001]; 0.0007 mM for 9,10-phenanthrenequinone (native lung prostaglandin F synthase) [Suzuki 1999, Watanabe 1985]; 0.0011 mM for 9,10-phenanthrenequinone (expressed liver prostaglandin F synthase) [Suzuki 1999]; 0.002 mM for 9,10-phenanthrenequinone (native liver prostaglandin F synthase) [Suzuki 1999]; 0.01 mM for prostaglandin H2 (native lung prostaglandin F synthase) [Suzuki 1999, Watanabe 1985]; 0.01 mM for Prostaglandin D2 (native liver prostaglandin F synthase) [Suzuki 1999]; 0.015 mM for Prostaglandin D2 (expressed liver prostaglandin F synthase) [Suzuki 1999]; 0.025 mM for prostaglandin H2 (native and expressed liver prostaglandin F synthase) [Suzuki 1999]; 0.12 mM for Prostaglandin D2 (native lung prostaglandin F synthase) [Suzuki 1999]; 0.0034 mM for NADPH [Barski 1993]; 0.174 mM for Prostaglandin D2 [Barski 1993]; 0.00013 mM for 9,10-phenanthrenequinone (lung enzyme) [Kuchinke 1992]; 0.0008 mM for 4-nitrobenzaldehyde (liver enzyme) [Kuchinke 1992]; 0.001 mM for 9,10-phenanthrenequinone (liver enzyme) [Kuchinke 1992]; 0.0083 mM for 4-nitrobenzaldehyde (lung enzyme) [Kuchinke 1992]; 0.013 mM for menadione (lung enzyme) [Kuchinke 1992]; 0.1 mM for menadione (liver enzyme) [Kuchinke 1992]; 0.1 mM for Prostaglandin D2 (lung enzyme) [Kuchinke 1992, Watanabe 1985]; 0.2 mM for Prostaglandin D2 (liver enzyme) [Kuchinke 1992]; 0.002 mM for 9,10-phenanthrenequinone [Chen 1992]; 0.002 mM for 9,10-phenanthrenequinone (37°C, liver-type isozyme) [Chen 1992]; 0.0031 mM for Hydrindantin [Chen 1992]; 0.0031 mM for Hydrindantin (37°C, liver-type isozyme) [Chen 1992]; 0.0056 mM for Prostaglandin D3 [Chen 1992]; 0.0056 mM for Prostaglandin D3 (37°C, liver-type isozyme) [Chen 1992]; 0.007 mM for prostaglandin D1 [Chen 1992]; 0.007 mM for prostaglandin D1 (37°C, liver-type isozyme) [Chen 1992]; 0.01 mM for Prostaglandin D2 [Chen 1992]; 0.01 mM for Prostaglandin D2 (37°C, liver-type isozyme) [Chen 1992]; 0.0119 mM for p-nitroacetophenone [Chen 1992]; 0.0119 mM for 4-Nitroacetophenone (37°C, liver-type isozyme) [Chen 1992]; 0.0143 mM for 4-nitrobenzaldehyde [Chen 1992]; 0.0143 mM for 4-nitrobenzaldehyde (37°C, liver-type isozyme) [Chen 1992]; 0.0167 mM for menadione [Chen 1992]; 0.0167 mM for menadione (37°C, liver-type isozyme) [Chen 1992]; 0.0175 mM for 5beta-dihydrotestosterone [Chen 1992]; 0.0175 mM for 5beta-dihydrotestosterone (37°C, liver-type isozyme) [Chen 1992]; 0.02 mM for Phenylglyoxal [Chen 1992]; 0.02 mM for Phenylglyoxal (37°C, liver-type isozyme) [Chen 1992]
KM in Bos taurus: 0.025 mM for prostaglandin H2 [Chen 1992]; 0.025 mM for prostaglandin H2 (37°C, liver-type isozyme) [Chen 1992]; 0.053 mM for cyclohexanone [Chen 1992]; 0.053 mM for cyclohexanone (37°C, liver-type isozyme) [Chen 1992]; 0.12 mM for Prostaglandin D2 (37°C, lung-type isozyme) [Chen 1992]; 0.143 mM for DL-glyceraldehyde [Chen 1992]; 0.143 mM for DL-glyceraldehyde (37°C, liver-type isozyme) [Chen 1992]; 135 mM for D-xylose [Chen 1992]; 0.0001 mM for 9,10-phenanthrenequinone (expressed lung enzyme) [Watanabe 1991]; 0.008 mM for prostaglandin H2 (expressed lung enzyme) [Watanabe 1991]; 0.1 mM for Prostaglandin D2 (expressed lung enzyme) [Watanabe 1991]; 0.013 mM for 4-Nitroacetophenone (lung enzyme) [Watanabe 1985]; 0.018 mM for Hydrindantin (lung enzyme) [Watanabe 1985]; 0.08 mM for Phenylglyoxal (lung enzyme) [Watanabe 1985]; 0.125 mM for 4-nitrobenzaldehyde (lung enzyme) [Watanabe 1985]; 0.25 mM for Prostaglandin A2 (lung enzyme) [Watanabe 1985]; 0.0011 mM for 9,10-phenanthrenequinone (recombinant wild-type liver-type isozyme, 37°C) [Suzuki-Yamamoto 2002]; 0.003 mM for prostaglandin PGH2 (recombinant liver-type isozyme, mutant H170C, 37°C) [Suzuki-Yamamoto 2002]; 0.01 mM for prostaglandin PGH2 (recombinant liver-type isozyme, mutants R91Q, R223L and N306Y, 37°C) [Suzuki-Yamamoto 2002]; 0.014 mM for prostaglandin PGH2 (recombinant liver-type isozyme, mutant R27E, 37°C) [Suzuki-Yamamoto 2002]; 0.015 mM for prostaglandin PGD2 (recombinant wild-type liver-type isozyme, 37°C) [Suzuki-Yamamoto 2002]; 0.025 mM for prostaglandin PGH2 (recombinant wild-type liver-type isozyme, 37°C) [Suzuki-Yamamoto 2002]; 0.028 mM for prostaglandin PGH2 (recombinant liver-type isozyme, mutant K225S, 37°C) [Suzuki-Yamamoto 2002]; 0.03 mM for prostaglandin PGH2 (recombinant liver-type isozyme, mutant S301R, 37°C) [Suzuki-Yamamoto 2002]; 0.04 mM for prostaglandin PGD2 (recombinant liver-type isozyme mutant S301R, 37°C) [Suzuki-Yamamoto 2002]; 0.05 mM for prostaglandin PGD2 (recombinant liver-type isozyme mutant K225S, 37°C) [Suzuki-Yamamoto 2002]; 0.075 mM for prostaglandin PGD2 (recombinant liver-type isozyme mutant H170C, 37°C) [Suzuki-Yamamoto 2002]; 0.1 mM for prostaglandin PGD2 (recombinant liver-type isozyme mutant N306Y, 37°C) [Suzuki-Yamamoto 2002]; 0.11 mM for prostaglandin PGD2 (recombinant liver-type isozyme mutant R27E, 37°C) [Suzuki-Yamamoto 2002]; 0.12 mM for prostaglandin PGD2 (recombinant wild-type lung-type isozyme) [Suzuki-Yamamoto 2002]; 0.145 mM for prostaglandin PGD2 (recombinant liver-type isozyme mutant R91Q, 37°C) [Suzuki-Yamamoto 2002]
KM in Bos taurus: 0.18 mM for prostaglandin PGD2 (recombinant liver-type isozyme mutant R223L, 37°C) [Suzuki-Yamamoto 2002]
Specific activity in Bos taurus: 0.034 µmol/min/mg [Kuchinke 1992]; 0.003 µmol/min/mg (prostaglandin H2 as substrate) [Chen 1992]; 0.003 µmol/min/mg (purified liver-type isozyme, substrate prostaglandin H2) [Chen 1992]; 0.008 µmol/min/mg (purified liver-type isozyme, substrate prostaglandin I2) [Chen 1992]; 0.046 µmol/min/mg (prostaglandin D1 as substrate) [Chen 1992]; 0.046 µmol/min/mg (purified liver-type isozyme, substrate prostaglandin D1) [Chen 1992]; 0.065 µmol/min/mg (xylose as substrate) [Chen 1992]; 0.089 µmol/min/mg (prostaglandin D3 as substrate) [Chen 1992]; 0.089 µmol/min/mg (purified liver-type isozyme, substrate prostaglandin D3) [Chen 1992]; 0.095 µmol/min/mg (prostaglandin D2 as substrate) [Chen 1992]; 0.095 µmol/min/mg (purified liver-type isozyme, substrate prostaglandin D2) [Chen 1992]; 0.13 µmol/min/mg (5beta-dihydrotestosterone as substrate) [Chen 1992]; 0.159 µmol/min/mg (cyclohexanone as substrate) [Chen 1992]; 0.167 µmol/min/mg (menadione and hydrindantin as substrate) [Chen 1992]; 0.174 µmol/min/mg (4-nitroacetophenone as substrate) [Chen 1992]; 0.206 µmol/min/mg (DL-glyceraldehyde as substrate) [Chen 1992]; 0.207 µmol/min/mg (phenylglyoxal as substrate) [Chen 1992]; 0.31 µmol/min/mg (4-nitrobenzaldehyde as substrate) [Chen 1992]; 0.31 µmol/min/mg (purified liver-type isozyme, substrate 4-nitrobenzaldehyde) [Chen 1992]; 0.339 µmol/min/mg (9,10-phenanthrenequinone as substrate) [Chen 1992]; 0.339 µmol/min/mg (purified liver-type isozyme, substrate 9,10-phenanthrenequinone) [Chen 1992]; 0.115 µmol/min/mg (4-nitrobenzaldehyde reductase activity) [Watanabe 1991]; 0.15 µmol/min/mg (prostaglandin F2alpha as product) [Watanabe 1985]; expression levels in the placentome of pregnant cows at different developmental stages [Schuler 2006]; 0.041 µmol/min/mg (purified recombinant enzyme, pH 7.0, 25°C, in presence of 0.05 mM 9,10-phenanthrenequinone) [Lacroix Pepin 2013]; 0.41 µmol/min/mg (about, purified recombinant enzyme, pH 7.0, 25°C) [Lacroix Pepin 2013]
Function in Bos taurus: physiological function (lentiviral vector-mediated delivery of the prostaglandin F synthase (PGFS) gene resultes in long-term reduction of intraocular pressure and may eliminate off-target tissue effects and the need for daily topical PGF2alpha self-administration) [Lee 2014]; metabolism (AKR1B1 is able to produce PGF2alpha in the endometrium in addition toAKR1C3. The PGF synthase activity of AKR1B1 proves to be much higher than that of AKR1C3) [Lacroix Pepin 2013]; comparisons of PGFS activity of recombinant bovine and human endometrial AKRs, overview [Lacroix Pepin 2013]; physiological function (PGF2alpha plays important roles in the regulation of ocular pressure, renal absorption, cardiovascular function, adipocyte differentiation, and female reproductive function. Role of bovine AKR1B1, previously known as AKR1B5, in the formation of PGF2alpha from PGH2 in the bovine endometrium) [Lacroix Pepin 2013]
Expression in Bos taurus: up-regulated (AKR1B1 expression is induced by interleukin-1beta leading to a higher production of prostaglandin F2alpha) [Lacroix Pepin 2013]; up-regulated (after treatment with estradiol, PGFS mRNA expression increases 2.9fold after 4 h and reaches a maximum level of 3.8-4.4fold after 8 to 24 h) [Dong 2017]
Localisation in Bos taurus: cytosol (liver-type isozyme) [Chen 1992]; cytoplasm (liver-type isozyme) [Suzuki-Yamamoto 2002]; no liver-type isozyme in mitochondrion, nucleus, or Golgi apparatus [Suzuki-Yamamoto 2002]; cytosol [Watanabe 2002]; cytoplasm [Schuler 2006]
Source tissue in Bos taurus: lung [Endo 2001, Suzuki 1999, Kuchinke 1992, Watanabe 1988b, Watanabe 2002]; uterine endometrium [Asselin 2000]; liver [Suzuki 1999, Kuchinke 1992, Watanabe 2002]; uterine endometrium (epithelial) [Xiao 1999]; lung (contractile interstitial cells) [Fukui 1996]; lung (two different active sites) [Barski 1993, Watanabe 1991, Watanabe 1988a, Watanabe 1985]; liver (two different active sites) [Chen 1992]; liver (liver-type isozyme) [Chen 1992]; lung (lung-type isozyme) [Chen 1992, Suzuki-Yamamoto 2002]; endothelium (liver-type isozyme, sinusoidal endothelial cells in the liver) [Suzuki-Yamamoto 2002]; liver (liver-type isozyme, sinusoidal endothelial cells) [Suzuki-Yamamoto 2002]; lung (PGH2 9-,11-endoperoxide reductase activity lung-type isozyme) [Watanabe 2002]; endometrium [Schuler 2006]; placenta (expression levels in uninucleated trophoblasts of the placentome of pregnant cows, especially chorionic plate and apical tertiary villi, overview) [Schuler 2006]; trophoblast (uninucleated cell) [Schuler 2006]; uterine endometrium (the bovine endometrium produces huge amounts of PGF2alpha) [Lacroix Pepin 2013]; uterus (endometrium of repeat-breeding cows) [Janowski 2017]; oviduct [Dong 2017]
Variants in Bos taurus: H170C (fully active) [Suzuki 1999]; K225S (2fold as active as wild-type) [Suzuki 1999]; N306Y (half as active as wild-type) [Suzuki 1999]; R223L (5fold as active as wild-type) [Suzuki 1999]; R27E (fully active) [Suzuki 1999]; R91Q (fully active) [Suzuki 1999]; S301R (2.5fold as active as wild-type) [Suzuki 1999]; H170C (site-directed mutagenesis, increased Km for prostaglandin PGD2 and 8fold decreased Km for prostaglandin PGH2 compared to the wild-type enzyme) [Suzuki-Yamamoto 2002]; K225S (site-directed mutagenesis, slightly increased Km for prostaglandin PGD2 and PGH2 compared to the wild-type enzyme) [Suzuki-Yamamoto 2002]; N306Y (site-directed mutagenesis, increased Km for prostaglandin PGD2 and 5fold increased activity with prostaglandin PGH2 compared to the wild-type enzyme) [Suzuki-Yamamoto 2002]; R223L (site-directed mutagenesis, increased Km for prostaglandin PGD2 compared to the wild-type enzyme) [Suzuki-Yamamoto 2002]; R27E (site-directed mutagenesis, increased Km for prostaglandin PGD2 compared to the wild-type enzyme) [Suzuki-Yamamoto 2002]; R91Q (site-directed mutagenesis, increased Km for prostaglandin PGD2 compared to the wild-type enzyme) [Suzuki-Yamamoto 2002]; S301R (site-directed mutagenesis, slightly increased Km for prostaglandin PGD2 and PGH2 compared to the wild-type enzyme) [Suzuki-Yamamoto 2002]; lentiviral vector-mediated delivery of the prostaglandin F synthase (PGFS) gene to the eye. Expression of myc-tagged GFP-PGFS in non-human primate eyes via FIV vector leads to a significant reduction of intraocular pressure, IOP, the GFP-tag can still be detected after 48-52 weeks, the decrease in IOP lasts for 5 months. The IOP decrease is not as much as seen with topical prostaglandin therapy in monkey eyes, method evaluation. In human eye a single injection of lentiviral vectors into either the anterior or posterior chambers can induce a transient uveitis. Following transcorneal injection of vector into the living monkey eyes, biomicroscopic examination initially reveal cells and flare in the anterior chamber and some corneal haze that is largely resolved by 3 weeks post injection. This is not due to bacterial endotoxin contamination of the vector preparations and is likely the result of activation of innate viral sensors in the eye [Lee 2014]
Subunits in Bos taurus: monomer (1 * 36000, gel filtration) [Kuchinke 1992, Watanabe 1991]; monomer (1 * 36000, SDS-PAGE) [Chen 1992, Watanabe 1991]; monomer (1 x 36000, liver-type isozyme, SDS-PAGE) [Chen 1992]; monomer (1 * 36666, lung-type isozyme, sequence calculation, 1 * 36742, liver-type isozyme, sequence calculation) [Suzuki-Yamamoto 2002]
Molecular weight in Bos taurus: 36740 Da (amino acid analysis, SDS-PAGE) [Suzuki 1999]; 36000 Da (gel filtration) [Kuchinke 1992, Watanabe 1991]; 36000 Da (SDS-PAGE) [Chen 1992, Watanabe 1991]; 36000 Da (liver-type isozyme, gel filtration) [Chen 1992]; 36670 Da (amino acid analysis) [Watanabe 1988b]; 30500 Da (SDS-PAGE, sedimentation equilibrium and gel filtration) [Watanabe 1985]; 36666 Da (1 * 36666, lung-type isozyme, sequence calculation, 1 * 36742, liver-type isozyme, sequence calculation) [Suzuki-Yamamoto 2002]; 36670 Da (lung-type isozyme, sequence calculation) [Suzuki-Yamamoto 2002]; 36740 Da (liver-type isozyme, sequence calculation) [Suzuki-Yamamoto 2002]; 36742 Da (1 * 36666, lung-type isozyme, sequence calculation, 1 * 36742, liver-type isozyme, sequence calculation) [Suzuki-Yamamoto 2002]; 37000 Da (lung and liver isozymes) [Watanabe 2002]
pH optimum in Bos taurus: 6.5 (assay at) [Barski 1993]; 6-7 [Chen 1992, Watanabe 1985]; 7 (assay at) [Lacroix Pepin 2013]
Temperature optimum in Bos taurus: 37 °C (assay at) [Barski 1993, Watanabe 1985, Suzuki-Yamamoto 2002]; 25 °C (assay at) [Lacroix Pepin 2013]
Thermal stability in Bos taurus: 100 °C (5 min, inactivation) [Chen 1992]; 100 °C (no reduction of prostaglandin D2 11-reductase after 5 min) [Chen 1992]
Stability in Bos taurus: activity is reduced less than 20% after freezing and thawing several times [Chen 1992]; several freezing and thawing cycles reduce the activity of stored purified liver-type isozyme by 50% [Chen 1992]
Storage in Bos taurus: -80°C, concentration 1.5 mg per ml 10 mM potassium phosphate buffer pH 7.0, stable for several months [Chen 1992]; -80°C, purified liver-type isozyme at 1.5 mg/ml in 10 mM potassium phosphate, pH 7.0, stable for several months, several freezing and thawing cycles reduce the activity by 50% [Chen 1992]; 25°C, concentration 1.5 mg per ml 10 mM potassium phosphate buffer pH 7.0, 80-90% activity, 1 month [Chen 1992]; 4-23°C, purified liver-type isozyme, 1 month, 80-90% remaining activity [Chen 1992]; 4°C, concentration 1.5 mg per ml 10 mM potassium phosphate buffer pH 7.0, 80-90% activity, 1 month [Chen 1992]
Cloning in Bos taurus: expression in COS-7 cells [Suzuki 1999]; expression in Escherichia coli [Fukui 1996, Barski 1993, Kuchinke 1992, Watanabe 1991, Watanabe 1988a]; expession in Escherichia coli MC1061 or HB101 [Watanabe 1988b]; liver-type isozyme, full length cDNA from cDNA library, DNA and amino acid sequence determination and analysis, transient expression of wild-type and mutant enzymes in COS-7 cells [Suzuki-Yamamoto 2002]; expression of myc-tagged GFP-PGFS in non-human primate eyes via FIV vector leading to a significant reduction of intraocular pressure, IOP, the GFP-tag can still be detected after 48-52 weeks, the decrease in IOP lasted for 5 months, method evaluation [Lee 2014]; gene AKR1B1, recombinant expression of N-terminally His8-tagged enzyme in Escherichia coli strain BL21(DE3)pLysS [Lacroix Pepin 2013]
Purification in Bos taurus: native liver-type isozyme from liver, 342fold to homogeneity by ammonium sulfate fractionation, anion exchange and adsorption chromatography [Chen 1992]; partial [Watanabe 1991]; recombinant wild-type liver-type isoyzme and mutant enzymes from COS-7 cells, to homogeneity [Suzuki-Yamamoto 2002]
Application in Bos taurus: medicine (lentiviral vector-mediated delivery of the prostaglandin F synthase (PGFS) gene resultes in long-term reduction of intraocular pressure and may eliminate off-target tissue effects and the need for daily topical PGF2alpha self-administration) [Lee 2014]; medicine (significantly higher expression of the prostaglandin-endoperoxide synthase PTGS 2 gene is detected in repeat-breeding cows with subclinical endometritis, whereas there is no significant difference in the expression of prostaglandin F2alpha synthase PTGFS and prostaglandin E2 microsomal synthase mPTGES 1 mRNAs between repeat-breeding cows with subclinical endometritis and those without it) [Janowski 2017]; medicine (estradiol causes a short-term increase in cyclooxygenase COX-2, which stimulates PGE2 and PGF2alpha secretion, and a subsequent decrease in COX-2 and an increase in cyclooxygenase COX-1 produce a high PGE2 : PGF2alpha ratio) [Dong 2017]
Names used in Bos taurus: prostaglandin D2 11-ketoreductase [Chen 1992]; prostaglandin F synthase [Chen 1992, Suzuki-Yamamoto 2002, Lee 2014, Lacroix Pepin 2013]; PGD2 11-ketoreductase [Suzuki-Yamamoto 2002, Watanabe 2002]; PGFS [Suzuki-Yamamoto 2002, Lee 2014, Lacroix Pepin 2013, Dong 2017]; PGH2 9,11-endoperoxidase [Suzuki-Yamamoto 2002]; enzyme belongs to the AKR aldo-keto-reductase superfamily [Watanabe 2002]; PGD 11-ketoreductase [Watanabe 2002]; PGF synthase [Watanabe 2002]; PGH2 9-,11-endoperoxide reductase [Watanabe 2002]; 20alpha-HSD/PGFS [Schuler 2006]; 20alpha-hydroxysteroid dehydrogenase/prostaglandin F-synthase [Schuler 2006]; AKR1B1 [Lacroix Pepin 2013]; prostaglandin F2alpha synthase [Lacroix Pepin 2013]

Protein in Mus musculus: studied in [Nakashima 2003, Ueno 2005, Suzuki-Yamamoto 2007, Moriuchi 2008, Kabututu 2009, Yoshikawa 2011, Fujimori 2010, Nagata 2011]; Akr1cl (Q9D5U2) [Endo 2019]
Natural substrates and products in Mus musculus: prostaglandin H2 + NADPH + H+ -> prostaglandin F2alpha + NADP+ [Nakashima 2003]; coupling ability between cyclooxygenase COX-2 and the prostanoid synthases performing the last stepes in the biosynthesis of prostaglandins PGE2, PGD2, PGF2alpha, and PGI2, regulation, overview, the 20alpha-hydroxysteroid dehydrogenase also shows prostaglandin F synthase activity in the endometrium during luteolysis [Ueno 2005]; prostaglandin D2 + NADPH + H+ -> 9alpha,11alpha-prostaglandin F2alpha + NADP+ [Ueno 2005]; prostaglandin D2 + NADPH + H+ -> 9alpha,11beta-prostaglandin F2 + NADP+ [Ueno 2005]; prostaglandin F synthase and prostaglandin F receptor are involved in the control of testosterone release from Leydig cells and in spermatogenesis via the local pathway and the hypothalamo-hypophysial-testis-pathway [Suzuki-Yamamoto 2007]
Substrates and products in Mus musculus: no activity with prostaglandin D2 and prostaglandin E2 [Moriuchi 2008]; prostaglandin H2 + NADPH + H+ -> prostaglandin F2alpha + NADP+ [Moriuchi 2008]; prostaglandin H2 + NADPH + H+ -> (5Z,13E)-(15S)-9alpha,11alpha,15-trihydroxyprosta-5,13-dienoate + NADP+ (aldo-keto reductases AKR1B3 and AKR1B7 have prostaglandin F2alpha synthase activity) [Kabututu 2009]; 4-nitrobenzaldehyde + NADPH + H+ -> (4-nitrophenyl)methanol + NADP+ [Nagata 2011]; in the absence of NADPH or NADP+, enzyme catalyzes the isomerization of prostaglandin H2 to prostaglandin D2 with a Km value of 0.018 mM. This activity activity of AKR1B1 increases with increasing pH, with an optimum of pH 8.5. Residue His110 acts as a base in concert with Asp43 and Lys77 and as an acid to generate PGD2 and PGF2a in the absence of NADPH or NADP+ and in the presence of NADPH, respectively [Nagata 2011]; prostaglandin H2 + NADPH + H+ -> 9alpha,11beta-prostaglandin F2 + NADP+ [Nagata 2011]; 9alpha,11beta-prostaglandin F2 + NADPH + H+ <=> prostaglandin D2 + NADP+ [Endo 2019]; prostaglandin D2 + NADP+ <=> 9alpha,11beta-prostaglandin F2 + NADPH + H+ [Endo 2019]
Cofactors in Mus musculus: NADPH [Nakashima 2003, Ueno 2005, Moriuchi 2008, Kabututu 2009]
Activators (+) in Mus musculus: lipopolysaccharides (strong induction of the membrane-bound lung isozyme, slight induction in spleen, kidney, testis, and pancreas, overview) [Nakashima 2003]
Inhibitors (-) in Mus musculus: heat treatment of AKR1B3 and AKR1B7 at 100°C for 5 min completely inactivates the prostaglandin F2alpha synthase activities, which is strictly dependent on the presence of NADPH [Kabututu 2009]; sorbinil (significantly inhibits the prostaglandin F2alpha synthase activity of AKR1B3 in a non-competitive fashion, whereas AKR1B7 is not sensitive to the inhibitor) [Kabututu 2009]; Tolrestat (significantly inhibits the prostaglandin F2alpha synthase activity of AKR1B3 in a non-competitive fashion, whereas AKR1B7 is not sensitive to the inhibitor) [Kabututu 2009]; benzbromarone [Endo 2019]; estradiol [Endo 2019]; Ethacrynic acid [Endo 2019]; Flufenamic acid [Endo 2019]; less than 10% inhibition at 0.05 mM: phenolphthalein, hexestrol, medroxyprogesterone acetate, progesterone, testosterone, cortisol, dehydroepiandrosterone [Endo 2019]; quercetin [Endo 2019]
Ki in Mus musculus: 0.00026 mM for Tolrestat (AKR1B3) [Kabututu 2009]; 0.00089 mM for sorbinil (AKR1B3) [Kabututu 2009]
IC50 in Mus musculus: 0.0087 mM for estradiol (wild-type, pH 7, 37°C) [Endo 2019]; 0.014 mM for quercetin (wild-type, pH 7, 37°C) [Endo 2019]; 0.018 mM for benzbromarone (wild-type, pH 7, 37°C) [Endo 2019]; 0.037 mM for Ethacrynic acid (wild-type, pH 7, 37°C) [Endo 2019]; 0.054 mM for Flufenamic acid (wild-type, pH 7, 37°C) [Endo 2019]
KM in Mus musculus: 0.0069 mM for prostaglandin H2 (pH 7.0, 24°C) [Moriuchi 2008]; 0.0038 mM for prostaglandin H2 (AKR1B7) [Kabututu 2009]; 0.0074 mM for NADPH (AKR1B3) [Kabututu 2009]; 0.0092 mM for NADPH (AKR1B7) [Kabututu 2009]; 0.0093 mM for prostaglandin H2 (AKR1B3) [Kabututu 2009]; 0.033 mM for prostaglandin H2 (pH 5.0, 37°C) [Nagata 2011]; 0.0027 mM for NADPH (wild-type, pH 7, 37°C) [Endo 2019]; 0.003 mM for Prostaglandin D2 (wild-type, pH 7, 37°C) [Endo 2019]; 0.03 mM for 9alpha,11beta-prostaglandin F2 (wild-type, pH 7, 37°C) [Endo 2019]; 0.28 mM for 9alpha,11beta-prostaglandin F2 (mutant P85W, pH 7, 37°C) [Endo 2019]
kcat in Mus musculus: 0.2467 s-1 for prostaglandin H2 (pH 7.0, 24°C) [Moriuchi 2008]; 0.007 s-1 for 9alpha,11beta-prostaglandin F2 (mutant P85W, pH 7, 37°C) [Endo 2019]; 0.055 s-1 for 9alpha,11beta-prostaglandin F2 (wild-type, pH 7, 37°C) [Endo 2019]; 0.093 s-1 for Prostaglandin D2 (wild-type, pH 7, 37°C) [Endo 2019]
kcat/KM in Mus musculus: 35.85 mM-1 s-1 for prostaglandin H2 (pH 7.0, 24°C) [Moriuchi 2008]
Specific activity in Mus musculus: 0.69 µmol/min/mg (PGF synthase activity of the purified enzyme) [Moriuchi 2008]; 3.6 µmol/min/mg (pH 5.0, 37°C) [Nagata 2011]
Function in Mus musculus: physiological function (prostamide/PGF synthase may play an important functional role in the central nervous system) [Moriuchi 2008]; physiological function (knock-down by small interfering RNA for Akr1b3 suppresses PGF2 production and enhances the expression of adipogenic genes such as peroxisome proliferator-activated receptor gamma, fatty acid-binding protein 4, and stearoyl-CoA desaturase) [Fujimori 2010]
Expression in Mus musculus: up-regulated (expression of the enzyme increases between P9 and P14 during the postnatal development, presumably in accordance with myelinogenesis) [Yoshikawa 2011]; up-regulated (AKR1B3 mRNA is expressed in preadipocytes, and its level increases about 4fold at day 1 after initiation of adipocyte differentiation, and then quickly decreases the following day to a level lower than that in the preadipocytes) [Fujimori 2010]
Localisation in Mus musculus: membrane [Nakashima 2003]; cytoplasm [Moriuchi 2008]; endoplasmic reticulum [Moriuchi 2008]; cytoplasm (cultured oligodendrocytes at 7 days in vitro express the enzyme in cytoplasmic processes where the enzyme is co-localized with myelin basic protein) [Yoshikawa 2011]
Source tissue in Mus musculus: brain [Nakashima 2003]; heart [Nakashima 2003]; intestine [Nakashima 2003]; kidney [Nakashima 2003]; liver [Nakashima 2003]; lung [Nakashima 2003]; pancreas [Nakashima 2003]; spleen [Nakashima 2003]; stomach [Nakashima 2003]; testis [Nakashima 2003]; thymus [Nakashima 2003]; endometrium (during luteolysis, activity of 20alpha-hydroxysteroid dehydrogenase synthesizing prostaglandin F2alpha) [Ueno 2005]; liver (PGFS-II, liver-type isozyme) [Ueno 2005]; lung (PGFS-I, lung-type isozyme) [Ueno 2005]; Leydig cell (co-localization of cyclooxygenase-1, prostaglandin F receptor and prostaglandin F synthase) [Suzuki-Yamamoto 2007]; testis (expression of both cyclooxygenase-1 and prostaglandin F synthase proteins in wild-type and prostaglandin F-receptor deficient strain) [Suzuki-Yamamoto 2007]; adrenal gland [Moriuchi 2008]; brain (high activity) [Moriuchi 2008]; cecum (low activity) [Moriuchi 2008]; eye (low activity) [Moriuchi 2008]; heart (high activity) [Moriuchi 2008]; kidney (low activity) [Moriuchi 2008]; large intestine (low activity) [Moriuchi 2008]; liver (low activity) [Moriuchi 2008]; lung (low activity) [Moriuchi 2008]; low activity in deferent duct and epididymidis [Moriuchi 2008]; muscle (low activity) [Moriuchi 2008]; ovary (high activity) [Moriuchi 2008]; small intestine (low activity) [Moriuchi 2008]; spinal cord [Moriuchi 2008]; spleen (low activity) [Moriuchi 2008]; stomach (low activity) [Moriuchi 2008]; testis (low activity) [Moriuchi 2008]; thymus (high activity) [Moriuchi 2008]; uterus (high activity) [Moriuchi 2008]; vesicular gland (low activity) [Moriuchi 2008]; kidney (AKR1B3) [Kabututu 2009]; brain (enzyme is expressed preferentially in the white matter bundles of the entire central nervous system of adult mice with less marked expression inneuronal cell bodies. The enzyme co-localizes with myelin basic protein in myelin sheaths but not in axons) [Yoshikawa 2011]; myelin (enzyme co-localizes with myelin basic protein in myelin sheaths but not in axons) [Yoshikawa 2011]; oligodendrocyte (cultured oligodendrocytes at 7 days in vitro express the enzyme in cytoplasmic processes where the enzyme is co-localized with myelin basic protein) [Yoshikawa 2011]; 3T3-L1 cell (AKR1B3 mRNA 9 is expressed in preadipocytes, and its level increases about 4fold at day 1 after initiation of adipocyte differentiation, and then quickly decreases the following day to a level lower than that in the preadipocytes) [Fujimori 2010]; adrenal gland (abundant expression) [Endo 2019]
Source tissue in Mus musculus: brain (low expression level) [Endo 2019]; lung (low expression level) [Endo 2019]; ovary (abundant expression) [Endo 2019]; prostate gland (low expression level) [Endo 2019]; small intestine (low expression level) [Endo 2019]; testis (abundant expression) [Endo 2019]
Variants in Mus musculus: C44S (retains 63% of the enzyme activity of the wild-type) [Moriuchi 2008]; C44S/C47S (shows values below 1% of the enzyme activity of the wild-type) [Moriuchi 2008]; C47S (shows values below 1% of the enzyme activity of the wild-type) [Moriuchi 2008]; P85W (mutagenesis to the corresponding residue in other mammalian AKR1C subfamily enzymes, results in broad substrate specificity for nonsteroidal carbonyls and alcohols) [Endo 2019]
Subunits in Mus musculus: dimer (2 * 23000, wild-type and mutants, SDS-PAGE) [Moriuchi 2008]; x * 35000, SDS-PAGE [Kabututu 2009]
Molecular weight in Mus musculus: 23000 Da (by zinc staining) [Moriuchi 2008]; 23230 Da (expressed protein) [Moriuchi 2008]; 35000 Da (x * 35000, SDS-PAGE) [Kabututu 2009]
pH optimum in Mus musculus: 5 [Nagata 2011]; 6-7 (prostaglandin D2 reductase activity) [Endo 2019]; 9.5 (9alpha,11beta-prostaglandin F2 dehydrogenase activity) [Endo 2019]
Cloning in Mus musculus: wild-type and mutants, plasmid pCold II-PM/PGFS expressed in Escherichia coli BL21 cells [Moriuchi 2008]; into vector pET-28a and expressed in Escherichia coli BL21 (DE3) [Kabututu 2009]; expression in Escherichia coli [Nagata 2011]
Purification in Mus musculus: to apparent homogeneity on Ni2+ column [Moriuchi 2008]; to apparent homogeneity, on Ni-NTA resin and by gel filtration [Kabututu 2009]
Names used in Mus musculus: m-PGFS [Nakashima 2003]; prostaglandin F2alpha synthase [Nakashima 2003, Kabututu 2009]; PGD 11-ketoreductase [Ueno 2005]; PGFS-I [Ueno 2005]; PGFS-II [Ueno 2005]; prostamide/PGF synthase [Moriuchi 2008]; prostamide/prostaglandin F synthase [Moriuchi 2008]; AKR1B3 [Kabututu 2009]; AKR1B7 [Kabututu 2009]; aldo-keto reductase [Kabututu 2009]; PGFS [Kabututu 2009]; vas deferens protein [Kabututu 2009]; Akr1cl [Endo 2019]

References:
[Endo 2001] Endo, K.; Fukui, M.; Mishima, M.; Watanabe, K. Metabolism of vitamin A affected by prostaglandin F synthase in contractile interstitial cells of bovine lung (2001), Biochem. Biophys. Res. Commun., 287, 956-961.
[Asselin 2000] Asselin, E.; Fortier, M.A. Detection and regulation of the messenger for a putative bovine endometrial 9-keto-prostaglandin E2 reductase: effect of oxytocin and interferon-tau (2000), Biol. Reprod., 62, 125-131.
[Suzuki 1999] Suzuki, T.; Fujii, Y.; Miyano, M.; Chen, L.Y.; Takahashi, T.; Watanabe, K. cDNA cloning, expression, and mutagenesis study of liver-type prostaglandin F synthase (1999), J. Biol. Chem., 274, 241-248.
[Xiao 1999] Xiao, C.W.; Murphy, B.D.; Sirois, J.; Goff, A.K. Down-regulation of oxytocin-induced cyclooxygenase-2 and prostaglandin F synthase expression by interferon-.tau. in bovine endometrial cells (1999), Biol. Reprod., 60, 656-663.
[Fukui 1996] Fukui, M.; Fujimoto, T.; Watanabe, K.; Endo, K.; Kuno, K. Prostaglandin F synthase is localized to contractile interstitial cells in bovine lung (1996), J. Histochem. Cytochem., 44, 251-257.
[Barski 1993] Barski, O.A.; Watanabe, K. Kinetic mechanism of ketoreductase activity of prostaglandin F synthase from bovine lung (1993), FEBS Lett., 320, 107-110.
[Kuchinke 1992] Kuchinke, W.; Barski, O.; Watanabe, K.; Hayaishi, O. A lung type prostaglandin F synthase is expressed in bovine liver: cDNA sequence and expression in E. coli (1992), Biochem. Biophys. Res. Commun., 183, 1238-1246.
[Chen 1992] Chen, L.Y.; Watanabe, K.; Hayaishi, O. Purification and characterization of prostaglandin F synthase from bovine liver (1992), Arch. Biochem. Biophys., 296, 17-26.
[Watanabe 1991] Watanabe, K.; Fujii, Y.; Ohkubo, H.; Kuramitsu, S.; Kagamiyama, H.; Nakanishi, S.; Hayaishi, O. Expression of bovine lung prostaglandin F synthase in Escherichia coli (1991), Biochem. Biophys. Res. Commun., 181, 272-278.
[Watanabe 1988a] Watanabe, K.; Fujii, Y.; Nakayama, K.; Ohkubo, H.; Kuramitsu, S.; Hayashi, H.; Kagamiyama, H.; Nakanishi, S.; Hayaishi, O. Cloning, nucleotide sequence and gene expression of bovine lung prostaglandin F synthetase (1988), Adv. Prostaglandin Thromboxane Leukot. Res., 19, 462-465.
[Watanabe 1988b] Watanabe, K.; Fujii, Y.; Nakayama, K.; Ohkubo, H.; Karamitsu, S.; Kagamiyama, H.; Nakanishi, S.; Hayaishi, O. Structural similarity of bovine lung prostaglandin F synthase to lens epsilon-crystallin of the European common frog (1988), Proc. Natl. Acad. Sci. USA, 85, 11-15.
[Watanabe 1985] Watanabe, K.; Yoshida, R.; Shimizu, T.; Hayaishi, O. Enzymatic formation of prostaglandin F2 alpha from prostaglandin H2 and D2. Purification and properties of prostaglandin F synthetase from bovine lung (1985), J. Biol. Chem., 260, 7035-7041.
[Suzuki-Yamamoto 2002] Suzuki-Yamamoto, T.; Fujii, Y.; Miyano, M.; Chen, L.Y.; Takahashi, T.; Yokoi, H.; Tsuruo, Y.; Ishimura, K.; Watanabe, K. cDNA cloning and mutagenesis study of liver-type prostaglandin F synthase, and identification of the prostaglandin F producing cells in the liver (2002), Adv. Exp. Med. Biol., 507, 263-268.
[Nakashima 2003] Nakashima, K.; Ueno, N.; Kamei, D.; Tanioka, T.; Nakatani, Y.; Murakami, M.; Kudo, I. Coupling between cyclooxygenases and prostaglandin F(2alpha) synthase. Detection of an inducible, glutathione-activated, membrane-bound prostaglandin F2alpha-synthetic activity (2003), Biochim. Biophys. Acta, 1633, 96-105.
[Watanabe 2002] Watanabe, K. Prostaglandin F synthase (2002), Prostaglandins, 68-69, 401-407.
[Ueno 2005] Ueno, N.; Takegoshi, Y.; Kamei, D.; Kudo, I.; Murakami, M. Coupling between cyclooxygenases and terminal prostanoid synthases (2005), Biochem. Biophys. Res. Commun., 338, 70-76.
[Schuler 2006] Schuler, G.; Teichmann, U.; Kowalewski, M.P.; Hoffmann, B.; Madore, E.; Fortier, M.A.; Klisch, K. Expression of cyclooxygenase-II (COX-II) and 20alpha-hydroxysteroid dehydrogenase (20alpha-HSD)/prostaglandin F-synthase (PGFS) in bovine placentomes: implications for the initiation of parturition in cattle (2006), Placenta, 27, 1022-1029.
[Suzuki-Yamamoto 2007] Suzuki-Yamamoto, T.; Sugimoto, Y.; Ichikawa, A.; Ishimura, K. Co-localization of prostaglandin F synthase, cyclooxygenase-1 and prostaglandin F receptor in mouse Leydig cells (2007), Histochem. Cell Biol., 128, 317-322.
[Moriuchi 2008] Moriuchi, H.; Koda, N.; Okuda-Ashitaka, E.; Daiyasu, H.; Ogasawara, K.; Toh, H.; Ito, S.; Woodward, D.F.; Watanabe, K. Molecular characterization of a novel type of prostamide/prostaglandin F synthase, belonging to the thioredoxin-like superfamily (2008), J. Biol. Chem., 283, 792-801.
[Kabututu 2009] Kabututu, Z.; Manin, M.; Pointud, J.C.; Maruyama, T.; Nagata, N.; Lambert, S.; Lefrancois-Martinez, A.M.; Martinez, A.; Urade, Y. Prostaglandin F2alpha synthase activities of aldo-keto reductase 1B1, 1B3 and 1B7 (2009), J. Biochem., 145, 161-168.
[Yoshikawa 2011] Yoshikawa, K.; Takei, S.; Hasegawa-Ishii, S.; Chiba, Y.; Furukawa, A.; Kawamura, N.; Hosokawa, M.; Woodward, D.F.; Watanabe, K.; Shimada, A. Preferential localization of prostamide/prostaglandin F synthase in myelin sheaths of the central nervous system (2011), Brain Res., 1367, 22-32.
[Fujimori 2010] Fujimori, K.; Ueno, T.; Nagata, N.; Kashiwagi, K.; Aritake, K.; Amano, F.; Urade, Y. Suppression of adipocyte differentiation by aldo-keto reductase 1B3 acting as prostaglandin F2alpha synthase (2010), J. Biol. Chem., 285, 8880-8886.
[Nagata 2011] Nagata, N.; Kusakari, Y.; Fukunishi, Y.; Inoue, T.; Urade, Y. Catalytic mechanism of the primary human prostaglandin F2alpha synthase, aldo-keto reductase 1B1 - prostaglandin D2 synthase activity in the absence of NADP(H) (2011), FEBS J., 278, 1288-1298.
[Lee 2014] Lee, E.S.; Rasmussen, C.A.; Filla, M.S.; Slauson, S.R.; Kolb, A.W.; Peters, D.M.; Kaufman, P.L.; Gabelt, B.T.; Brandt, C.R. Prospects for lentiviral vector mediated prostaglandin F synthase gene delivery in monkey eyes in vivo (2014), Curr. Eye Res., 39, 859-870.
[Lacroix Pepin 2013] Lacroix Pepin, N.; Chapdelaine, P.; Fortier, M.A. Evaluation of the prostaglandin F synthase activity of human and bovine aldo-keto reductases: AKR1A1s complement AKR1B1s as potent PGF synthases (2013), Prostaglandins Other Lipid Mediat., 106, 124-132.
[Janowski 2017] Janowski, T.; Baranski, W.; Lukasik, K.; Skarzynski, D.; Zdunczyk, S.; Malinowska, K. Endometrial mRNA expression of prostaglandin synthase enzymes PTGS 2, PTGFS and mPTGES 1 in repeat-breeding cows with cytologically determined endometritis (2017), Acta Vet. Hung., 65, 96-104 .
[Endo 2019] Endo, S.; Matsunaga, T.; Hara, A. Mouse Akr1cl gene product is a prostaglandin D2 11-ketoreductase with strict substrate specificity (2019), Arch. Biochem. Biophys., 674, 108096 .
[Dong 2017] Dong, Z.; Zhang, N.; Mao, W.; Liu, B.; Huang, N.; Li, P.; Li, C.; Cao, J. Kinetic effect of oestrogen on secretion of prostaglandins E2 and F2alpha in bovine oviduct epithelial cells (2017), Reprod. Fertil. Dev., 29, 482-489 .